# YiaJ regulon

Organism: Escherichia coli str. K-12 substr. MG1655
Source: RegPrecise 3
Regulator type: Transcription factor
Regulation mode: repressor
Size: 10 genes in 2 operons
Method: comparative genomics reconstruction; positions are relative to the first gene's start codon

Regulated operons:
- yiaK-yiaL-yiaM-yiaN-yiaO-lyxK-sgbH-sgbU-sgbE. Site: ATTTGAAATCAAGTTTCGCAT at -70 (score 6.4). Genes: yiaK (b3575): 2,3-diketo-L-gulonate dehydrogenase, NADH-dependent; yiaL (b3576): hypothetical protein; yiaM (b3577): predicted 3-dehydro-L-gulonate TRAP transporter, small inner membrane subunit; yiaN (b3578): predicted 3-dehydro-L-gulonate TRAP transporter, large inner membrane subunit; yiaO (b3579): predicted 3-dehydro-L-gulonate TRAP transporter, substrate-binding periplasmic protein; lyxK (b3580): L-xylulose kinase; sgbH (b3581): 3-keto-L-gulonate 6-phosphate decarboxylase; sgbU (b3582): putative 3-hexulose-6-phosphate isomerase; sgbE (b3583): L-ribulose-5-phosphate 4-epimerase.
- yiaJ. Site: ATGCGAAACTTGATTTCAAAT at -151 (score 6.3). Genes: yiaJ (b3574): transcriptional regulator of L-lyxose catabolism, IclR family.

Biological process: L-lyxose utilization
Effector: Ascorbate-6-phosphate
Regulator family: IclR
Regulator locus tag: b3574
Regulog: YiaJ - Enterobacteriales
